MNXR183651: 3-hydroxy-16-methoxy-2,3-dihydrotabersonine N-methyltransferase

Reaction: S-adenosyl-L-homocysteine + vindolidine = S-adenosyl-L-methionine + (3R)-3-Hydroxy-2,3-dihydrotabersonine
Mass and charge balanced.
Compounds:
- S-adenosyl-L-homocysteine (MNXM1102167; chebi:57856), C14H20N6O5S, charge 0, SMILES NC1=NC=NC2=C1N=CN2[C@@H]1O[C@H](CSCC[C@H]([NH3+])C(=O)[O-])[C@@H](O)[C@H]1O
- vindolidine (MNXM818420; metacycM:CPD-19897), C22H29N2O3, charge 1, SMILES CC[C@]12C=CC[NH+]3CC[C@@]4(C5=C(C=CC=C5)N(C)C4[C@@](O)(C(=O)OC)C1)[C@@H]32
- S-adenosyl-L-methionine (MNXM1363767; chebi:59789), C15H23N6O5S, charge 1, SMILES C[S+](CC[C@H]([NH3+])C(=O)[O-])C[C@H]1O[C@@H](N2C=NC3=C2N=CN=C3N)[C@H](O)[C@@H]1O
- (3R)-3-Hydroxy-2,3-dihydrotabersonine (MNXM814670; keggC:C21682), C21H26N2O3, charge 0, SMILES CC[C@]12C=CCN3CC[C@@]4(C5=C(C=CC=C5)NC4[C@@](O)(C(=O)OC)C1)[C@@H]32
EC numbers: 2.1.1.99 (3-hydroxy-16-methoxy-2,3-dihydrotabersonine N-methyltransferase)

The same reaction in each source database:
- MetaCyc RXN-18622: S-adenosyl-L-methionine + N-demethylvindolidine => S-adenosyl-L-homocysteine + vindolidine + H+
- ModelSEED rxn40762: S-Adenosyl-L-methionine + (3R)-3-hydroxy-2,3-dihydrotabersonine = S-Adenosyl-homocysteine + H+ + desacetoxyvindorosine
